Zoledronic acid (ZA) acts as immunostimulant and endosomal disruptor of dendritic cell in SARS-CoV-2 infection
Boning up: amino-bisphophonates as immunostimulants and endosomal disruptors of dendritic cell in SARS-CoV-2 infection. Adam Brufsky, et al. J Transl Med. 2020;18:261. PMC7322393, F1

Zoledronic acid (ZA) acts as immunostimulant and endosomal disruptor of dendritic cell in SARS-CoV-2 infection. Inhaled SARS-CoV-2 particles are internalized by the DC (top). In COVID-19 disease, there is depletion of γδ T cells (bottom-left). In addition, virion release depends on prenylation signaling derived from the mevalonate pathway. On the other hand, ZA (bottom-right) inhibits the conversion of geranyl pyrophosphate (GPP) to farnesyl pyrophosphate (FPP), increasing the concentrations of isopentenyl pyrophosphate (IPP). Release of IPP induces γ9δ2 T-cell expansion by phosphoantigen recognition, mediated by butyrophilin-presentation. Downstream inhibition of prenylation reduces the activity of GTPases, decreasing the release of SARS-CoV-2. ZA also affects differentiation of the DC with downregulation of the expression of CD1a, CD11c, CD83, CD86, DC-SIGN, and HLA-DR and enhancement of the expression of CD80. Figure was created using BioRender https://biorender.com/

Automatic matches of the figure's words to Homo sapiens gene names (unchecked): CD1A, CD80, CD83, KLHL27, CD86
